Type: protein
Organism: Homo sapiens

Targets:
- [this protein] down-regulates Centrosome_separation (phenotype). PMID 24035387, PMID 24769208
- [this protein] up-regulates the activity of CCDC102B by relocalization. PMID 30404835

Regulator: CEP250
Identifier: Q9BV73
Protein name: Centrosome-associated protein CEP250